EC 4.2.1.130: D-lactate dehydratase (BRENDA) (part 1 of 4)
Reaction: (R)-lactate = 2-oxopropanal + H2O
Class: Lyases > Carbon-oxygen lyases > Hydro-lyases
Synonyms: DJ-1, DJ-1 glyoxalase, DJ-1a, DJ-1b, DJ-1c, DJ-1e, DJ-1f, GLO3, glutathione-independent glyoxalase III, glyoxalase III, glyoxylase III, GSH-independent glyoxalase III, hchA, Hsp31, Hsp3101, Hsp3102, hsp3106, More, PfpI, protein DJ-1 homolog A, protein DJ-1 homolog B, protein DJ-1 homolog C, protein DJ-1 homolog E, protein DJ-1 homolog F, SpDJ-1, yajL, yhbO
BRENDA pathways: methylglyoxal degradation

Protein in Escherichia coli: studied in [Benov 2004, Okado-Matsumoto 2000, MacLean 1998]; hchA (P31658) [Misra 1995, Subedi 2011]; yhbO (P45470), yajL (Q46948) (yhbO (P45470): MG1655; yajL (Q46948): MG1655) [Abdallah 2016]; yhbO (P45470), yajL (Q46948), elbB (P0ABU5) [Kumar 2021]
Natural substrates and products in Escherichia coli: methylglyoxal + H2O -> (R)-lactate [Benov 2004, Okado-Matsumoto 2000]; 2-oxopropanal + H2O => (R)-lactate [Misra 1995]; 2-oxopropanal + H2O -> (R)-lactate (i.e. methylglyoxal) [Subedi 2011]; methylglyoxal + H2O -> (R)-lactate (Hsp31 efficiently detoxifies exogenously added methylglyoxal) [Subedi 2011]; 2-oxopropanal + H2O -> (R)-lactate [Kumar 2021]
Substrates and products in Escherichia coli: 2-oxopropanal + H2O => (R)-lactate (stereospcific recation) [Misra 1995]; methylglyoxal + H2O => (R)-lactate (glyoxalase III does not catalyse the reverse reaction. Glyoxalase III cannot catalyse either the formation or the breakdown of S-D-lactoylglutathione) [Misra 1995]; purified glyoxalase III can catalyse the conversion of methylglyoxal into S-D-lactoylglutathione in the presence of GSH or S-D-lactoylglutathione into D-lactate, cf. EC 4.4.1.5 [Misra 1995]; phenylglyoxal + H2O => ? [Misra 1995]; phenylglyoxal + H2O => ? (the rate with phenylglyoxal is about 15% of that with methylglyoxal) [Misra 1995]; methylglyoxal + H2O -> (R)-lactate [Subedi 2011]; 2-oxoethanal + H2O -> acetate (i.e. glyoxal) [Abdallah 2016]; 2-oxopropanal + H2O -> (R)-lactate (i.e. methylglyoxal) [Abdallah 2016]
Cofactors in Escherichia coli: no requirement for glutathione, GSH [Misra 1995]
Metals and ions in Escherichia coli: Fe2+ (activates) [Subedi 2011]; Fe2+ (enhances activity) [Subedi 2011]; Mg2+ (activates slightly) [Subedi 2011]
Activators (+) in Escherichia coli: bovine serum albumin (activates the glyoxalase activity of the enzyme with methylglyoxal and glyoxal) [Abdallah 2016]
Inhibitors (-) in Escherichia coli: 4-hydroxymercuribenzoate (inactivates the enzyme, reversible by dithiothreitol and other thiol-group-containing compounds) [Misra 1995]; 5,5'-dithiobis-(2-nitrobenzoate) (0.4 mM, 15 min, complete inactivation. 5 mM DTT restores activity almost completely) [Misra 1995]; Borate (boric acid/borate buffer is moderately inhibitory) [Misra 1995]; DTNB [Misra 1995]; glutathione analogues, which are inhibitors of glyoxalase I, do not inhibit glyoxalase III, but the enzyme is sensitive to thiol-blocking reagents; S-methylglutathione and S-octylglutathione, even at concentrations of 20 mM and 0.25 mM respectively, have no inhibitory effect on Escherichia coli glyoxalase III [Misra 1995]; N-ethylmaleimide (0.4 mM, 15 min, complete inactivation. 5 mM DTT restores activity almost completely) [Misra 1995]; NEM [Misra 1995]; p-hydroxymercuribenzoate (0.4 mM, 15 min, complete inactivation. 5 mM DTT restores activity almost completely) [Misra 1995]; hydrogen peroxide (sensitivity of glyoxalase III is special and might relate to the thiol group that is essential for its activity and possibly to the binding of iron adjacent to the active site thiol) [Okado-Matsumoto 2000]; superoxide (sensitivity of glyoxalase III is special and might relate to the thiol group that is essential for its activity and possibly to the binding of iron adjacent to the active site thiol) [Okado-Matsumoto 2000]; Cu2+ (maximal inhibition below 0.025 mM) [Subedi 2011]; EDTA (an extensive dialysis of Hsp31 with 10 mM EDTA does not significantly decrease the glyoxalase III activity of more than 30%) [Subedi 2011]; Fe3+ [Subedi 2011]; the effects of some metal ions might be due to a change in oxidation state of enzyme [Subedi 2011]; Ni2+ (inhibits slightly) [Subedi 2011]; Zn2+ (maximal inhibition above 0.3 mM, 10% inhibition at 0.025 mM, more than 50% inhibition at 0.1 mM) [Subedi 2011]; 2,4-Dinitrophenylhydrazine (inactivation; inactivation) [Abdallah 2016]
KM in Escherichia coli: Michaelis-Menten kinetics [Subedi 2011]; 0.19 mM for methylglyoxal (pH 7.5, temperature not specified in the publication, mutant enzyme H184A) [Subedi 2011]; 1.43 mM for methylglyoxal (pH 7.5, temperature not specified in the publication, wild-type enzyme) [Subedi 2011]; 156.9 mM for 2-oxopropanal (pH 7.5, 37°C) [Subedi 2011]
kcat in Escherichia coli: 0.095 s-1 for methylglyoxal (pH 7.5, temperature not specified in the publication, mutant enzyme H184A) [Subedi 2011]; 1.43 s-1 for 2-oxopropanal (pH 7.5, 37°C) [Subedi 2011]; 2.61 s-1 for methylglyoxal (pH 7.5, temperature not specified in the publication, wild-type enzyme) [Subedi 2011]; 0.08 s-1 for 2-oxopropanal (pH 7.0, 22°C) [Abdallah 2016]; 0.15 s-1 for 2-oxoethanal (pH 7.0, 22°C) [Abdallah 2016]; 0.29 s-1 for 2-oxopropanal (pH 7.0, 22°C) [Abdallah 2016]; 0.42 s-1 for 2-oxoethanal (pH 7.0, 22°C) [Abdallah 2016]
kcat/KM in Escherichia coli: 0.5 mM-1 s-1 for methylglyoxal (pH 7.5, temperature not specified in the publication, mutant enzyme H184A) [Subedi 2011]; 1.8 mM-1 s-1 for methylglyoxal (pH 7.5, temperature not specified in the publication, wild-type enzyme) [Subedi 2011]
Specific activity in Escherichia coli: 0.033-0.054 µmol/min/mg (crude enzyme extracts, pH 8.0, 37°C) [Misra 1995]; 37 µmol/min/mg (pH 8.0, 37°C) [Misra 1995]; 0.254 µmol/min/mg (pH 7.5, temperature not specified in the publication) [Subedi 2011]; 0.254 µmol/min/mg (purified native enzyme, pH 7.5, 37°C) [Subedi 2011]
Function in Escherichia coli: physiological function (in enteric bacteria methylglyoxal is detoxified by the glutathione-dependent glyoxalase I/II system, by glyoxalase III, and by aldehyde reductase and alcohol dehydrogenase. Glyoxalase III might be important for survival of non-growing Escherichia coli cultures) [Benov 2004]; physiological function (the defensive glyoxalase III is inactivated by the oxidative stress imposed by the lack of superoxide dismutase, thereby exacerbating the deleterious effect of sugar oxidation) [Okado-Matsumoto 2000]; malfunction (the stationary-phase Escherichia coli cells becomes more susceptible to methylglyoxal when hchA is deleted) [Subedi 2011]; malfunction (glyoxalase activity is completely abolished in the gene hchA-deficient strain. Stationary-phase Escherichia coli cells become more susceptible to methylgloxal when gene hchA is deleted, which can be complemented by an expression of plasmid-encoded hch. Accumulation of intracellular methylglyoxal in hchA-deficient strains) [Subedi 2011]; Hsp31 has a putative catalytic triad consisting of Asp214, His186, and Cys185. The nucleophilic cysteine Cys185 and adjacent glutamic acid Glu77 residues are critical in enzyme catalysis, forming the core of the active site [Subedi 2011]; physiological function (glutathione-dependent glyoxalase pathway, i.e. glyoxalase I/II, is the most important route for the in vivo detoxification of methylglyoxal. Glyoxalase III may play a critical role in conditions with limiting carbon source. The enzyme may play an important role in protecting stationary-phase cells against carbonyl toxicity) [Subedi 2011]; physiological function (enzyme Hsp31 is a heat-inducible molecular chaperone. Hsp31 also displays glyoxalase activity that catalyses the conversion of methylglyoxal to D-lactate without an additional cofactor) [Subedi 2011]; physiological function (the apparent glyoxalase activities of DJ-1 and Hsp31 reflect their deglycase activities. YhbO also displays apparent glyoxalase activities which reflect their deglycase activities, EC 3.5.1.124. The kinetics of methylglyoxal degradation by YhbO display a lag, which is likely required for spontaneous formation of the substrate, glycated YhbO. The stimulation by bovine serum albumin of the degradation of methylglyoxal and glyoxal by the deglycases is consistent with their substrates being glycated proteins (glycated YhbO, YajL or BSA) instead of glyoxals, in accordance with YhbO being a protein deglycase rather than a glyoxalase) [Abdallah 2016]
Function in Escherichia coli: physiological function (the apparent glyoxalase activities of DJ-1 and Hsp31 reflect their deglycase activities. YhbO also displays apparent glyoxalase activities which reflect their deglycase activities, EC 3.5.1.124. The stimulation by bovine serum albumin of the degradation of methylglyoxaland glyoxal by the deglycases is consistent with their substrates being glycated proteins (glycated YhbO, YajL or BSA) instead of glyoxals, in accordance with YajL being a protein deglycase rather than a glyoxalase) [Abdallah 2016]; evolution (evolution of glyoxalase III enzymes across prokaryotes and eukaryotes, with special emphasis on plants. GLYIII proteins are characterized by the presence of DJ-1_PfpI domains thereby, belonging to the DJ-1_PfpI protein superfamily. The analysis delineates evolution of double DJ-1_PfpI domains in plant GLYIII. Based on sequence and structural characteristics, plant GLYIII enzymes can be categorized into three different clusters, which followed different evolutionary trajectories. Glyoxalase III proteins from monocots and dicots group separately in each cluster and the each of the two domains of these proteins also cluster differentially. Glyoxalase III proteins have undergone significant evolutionary changes in plants, which is likely to confer diversity and flexibility in their functions) [Kumar 2021]; physiological function (glyoxalase III proteins in different systems demonstrate diverse functional capacities and play a vital role in oxidative stress response) [Kumar 2021]
Expression in Escherichia coli: up-regulated (glyoxalase III is a stationary-phase enzyme. Its activity reaches a maximum at the entry into the stationary phase and remained high for at least 20 h. Glyoxalase III is regulated by rpoS) [Benov 2004]; no induction of glyoxalase III by growth in the presence of methylglyoxal. Paraquat, which can increase the aerobic production of superoxide, suppresses glyoxalase III in JI132 [Okado-Matsumoto 2000]; glyoxalase III is not elevated in Escherichia coli cells deleted for glyoxalase I [MacLean 1998]; up-regulated (the enzyme is heat-inducible) [Subedi 2011]
Localisation in Escherichia coli: cytoplasm [Kumar 2021]
Source tissue in Escherichia coli: glyoxalase III activity is present in all three media in almost equal amounts ranging from 0.033 to 0.054 unit/mg of protein [Misra 1995]
Variants in Escherichia coli: C185A (mutation almost completely abolishes glyoxalase activity) [Subedi 2011]; E77A (mutation almost completely abolishes glyoxalase activity) [Subedi 2011]; H184A (kcat/KM is 3.6fold lower compared to the wild-type value) [Subedi 2011]; H186A (mutant enzyme shows approximately 17% remaining activity) [Subedi 2011]; mutagenesis studies based on evaluation of conserved catalytic residues reveals that the Cys185 and Glu77 are essential for catalysis, whereas His186 is less crucial for enzymatic function, although it participates in the catalytic process [Subedi 2011]; generation of a hchA-deficient strain from Escherichia coli strain MG1655 [Subedi 2011]
Subunits in Escherichia coli: dimer (2 * 40000, SDS-PAGE) [Misra 1995]; dimer (2 * 41000, about, SDS-PAGE) [Misra 1995]
Molecular weight in Escherichia coli: 40000 Da (2 * 40000, SDS-PAGE) [Misra 1995]; 41000 Da [Misra 1995]; 82000 Da (gel filtration) [Misra 1995]
pH optimum in Escherichia coli: 6-8 (no sharp optimum) [Misra 1995]; 8 (assay at) [Misra 1995]; 8 (glyoxalase III is active over a wide range of pH with no sharp pH optimum) [Misra 1995]; 6-8 [Subedi 2011]; 7.5 (assay at) [Subedi 2011]; 7 (assay at) [Abdallah 2016]
pH range in Escherichia coli: 5-10 (pH 5.0: sharp decrease in reaction rate below, pH 10.0: activity 20-25% lower than the rate at physiological pH) [Misra 1995]; 5-10 (glyoxalase III is active over a wide range of pH with no sharp pH optimum, sharp decrease in reaction rate occurs below pH 5.0, 20.25% of maximal activity at pH 10.0) [Misra 1995]; 4-10 (activity range, profile overview) [Subedi 2011]; 5-9 (pH 5.0: about 45% of maximal activity, pH 9.0: about 45% of maximal activity) [Subedi 2011]
Temperature optimum in Escherichia coli: 37 °C (assay at) [Misra 1995]; 35-40 °C [Subedi 2011]; 37 °C [Subedi 2011]; 22 °C (assay at) [Abdallah 2016]
Temperature range in Escherichia coli: 10-50 °C (activity range, profile overview) [Subedi 2011]; 25-50 °C (25°C: about 55% of maximal activity, 50°C: about 75% of maximal activity) [Subedi 2011]
Stability in Escherichia coli: DTT and either sucrose or mannitol are required for stability [Misra 1995]
Storage in Escherichia coli: -15°C, 1 mM DTT and 10% sucrose, almost completely stable [Misra 1995]
Cloning in Escherichia coli: gene hchA [Subedi 2011]
Purification in Escherichia coli: native enzyme 725fold by ammonium sulfate fractionation, heat treatment, gel filtration, anion exchange chromatography, and affinity chromatography on a 4-hydroxymercuribenzoate-bound resin [Misra 1995]; native enzyme 27.6fold by ammonium sulfate fractionation, heat treatment, gel filtration chromatography, anion exchange chromatography, and hydrophobic interaction chromatography on n-butyl sepharose resin [Subedi 2011]
Names used in Escherichia coli: glyoxalase III [Benov 2004, Misra 1995, Subedi 2011, Kumar 2021]; glyoxylase III [Misra 1995]; hchA [Subedi 2011]; Hsp31 [Subedi 2011]; cf. EC 3.5.1.124 [Abdallah 2016]; yajL [Abdallah 2016]; yhbO [Abdallah 2016]; GLYIII1 [Kumar 2021]; GLYIII3 [Kumar 2021]; GLYIII4 [Kumar 2021]

Protein in Schizosaccharomyces pombe: hsp3101 (O74914), hsp3102 (Q09675), hsp3106 (Q10356) (genes hsp3101 and hsp3102) [Zhao 2014]; hsp3106 (Q10356), hsp3101 (O74914), hsp3102 (Q09675), hsp3103 (O43084), hsp3104 (Q10092), hsp3105 (Q09918) [Kumar 2021]
Natural substrates and products in Schizosaccharomyces pombe: (R)-lactate -> 2-oxopropanal + H2O (glyoxalase III (GLO3) converts methylglyoxal directly into D-lactate in a single step, independent of glutathione GSH) [Zhao 2014]; acetate -> 2-oxoethanal + H2O [Zhao 2014]; methylglyoxal + H2O -> (R)-lactate [Zhao 2014]; 2-oxopropanal + H2O -> (R)-lactate [Kumar 2021]
Substrates and products in Schizosaccharomyces pombe: (R)-lactate -> 2-oxopropanal + H2O [Zhao 2014]
Cofactors in Schizosaccharomyces pombe: the enzyme shows GSH-independent glyoxalase activity [Zhao 2014]
Activators (+) in Schizosaccharomyces pombe: bovine serum albumin [Zhao 2014]; the enzyme shows GSH-independent glyoxalase activity [Zhao 2014]
KM in Schizosaccharomyces pombe: 10.8 mM for methylglyoxal (recombinant wild-type SpDJ-1, pH and temperature not specified in the publication) [Zhao 2014]; 31.1 mM for methylglyoxal (recombinant Hsp3101, pH and temperature not specified in the publication) [Zhao 2014]; 37.3 mM for methylglyoxal (recombinant mutant SpDJ-1 H130A, pH and temperature not specified in the publication) [Zhao 2014]; 58 mM for methylglyoxal (recombinant Hsp3102, pH and temperature not specified in the publication) [Zhao 2014]
kcat in Schizosaccharomyces pombe: 0.518 s-1 for methylglyoxal (recombinant Hsp3101, pH and temperature not specified in the publication) [Zhao 2014]; 0.967 s-1 for methylglyoxal (recombinant Hsp3102, pH and temperature not specified in the publication) [Zhao 2014]; 1.09 s-1 for methylglyoxal (recombinant mutant SpDJ-1 H130A, pH and temperature not specified in the publication) [Zhao 2014]; 1.43 s-1 for methylglyoxal (recombinant wild-type SpDJ-1, pH and temperature not specified in the publication) [Zhao 2014]
kcat/KM in Schizosaccharomyces pombe: 0.03 mM-1 s-1 for methylglyoxal (recombinant mutant SpDJ-1 H130A, pH and temperature not specified in the publication) [Zhao 2014]; 0.132 mM-1 s-1 for methylglyoxal (recombinant wild-type SpDJ-1, pH and temperature not specified in the publication) [Zhao 2014]; 0.35 mM-1 s-1 for methylglyoxal (recombinant Hsp3102, pH and temperature not specified in the publication) [Zhao 2014]; 0.383 mM-1 s-1 for methylglyoxal (recombinant Hsp3101, pH and temperature not specified in the publication) [Zhao 2014]
Function in Schizosaccharomyces pombe: evolution (detailed phylogenetic analysis of GLOIII, DJ-1 and HSP31 proteins in fungi, overview) [Zhao 2014]; evolution (fungal Hsp31 proteins are the major glyoxalases III GLO3 that may have some role in protecting cells from reactive carbonyl species toxicity in fungi. The GLO3 activity of Hsp31 proteins may have evolved independently from GLO3 activity of DJ-1 proteins. DJ-1 and Hsp31 proteins belong to different subfamilies of the DJ-1/Hsp31/PfpI superfamily, which encompasses a wide variety of functionally diverse proteins, detailed phylogenetic analysis of DJ-1 and Hsp31 proteins, distribution of Hsp31 proteins in fungi, overview) [Zhao 2014]; two Schizosaccharomyces pombe Hsp31 proteins (Hsp3101 and Hsp3102) and one Saccharomyces cerevisiae Hsp31 protein (ScHsp31) display significantly higher in vitro GLO3 activity than Schizosaccharomyces pombe DJ-1 (SpDJ-1) [Zhao 2014]; both DJ-1 and Hsp31 proteins possess the Glu-Cys-His catalytic triad, Glu16-Cys111-His130 in SpDJ-1 [Zhao 2014]; physiological function (glyoxalase III is responsible for the detoxification of reactive carbonyl species, e.g. methylglyoxal and glyoxal, via the GSH-independent pathway, overview) [Zhao 2014]; evolution (evolution of glyoxalase III enzymes across prokaryotes and eukaryotes, with special emphasis on plants. GLYIII proteins are characterized by the presence of DJ-1_PfpI domains thereby, belonging to the DJ-1_PfpI protein superfamily. The analysis delineates evolution of double DJ-1_PfpI domains in plant GLYIII. Based on sequence and structural characteristics, plant GLYIII enzymes can be categorized into three different clusters, which followed different evolutionary trajectories. Glyoxalase III proteins from monocots and dicots group separately in each cluster and the each of the two domains of these proteins also cluster differentially. Glyoxalase III proteins have undergone significant evolutionary changes in plants, which is likely to confer diversity and flexibility in their functions) [Kumar 2021]; physiological function (glyoxalase III proteins in different systems demonstrate diverse functional capacities and play a vital role in oxidative stress response) [Kumar 2021]
Localisation in Schizosaccharomyces pombe: cytoplasm [Zhao 2014, Kumar 2021]; recombinant GFP-tagged Hsp3102 is only localized in the cytoplasm, not in the nucleus [Zhao 2014]; nucleus [Zhao 2014]
Variants in Schizosaccharomyces pombe: C111A (site-directed mutagenesis, catalytically inactive mutant) [Zhao 2014]; E16A (site-directed mutagenesis, catalytically inactive mutant) [Zhao 2014]; H130A (site-directed mutagenesis, the mutant shows reduced activity compared to the wild-type enzyme) [Zhao 2014]; overexpression of Saccharomyces cerevisiae gene ScHSP31 can confer methylglyoxal and glyoxal resistance on either wild-type Schizosaccharomyces pombe cells or GLO1-deletion of Schizosaccharomyces pombe [Zhao 2014]; overexpression of Schizosaccharomyces pombe hsp3101 confers methylglyoxal and glyoxal resistance on either wild-type Schizosaccharomyces pombe cells or GLO1 deletion cells of Schizosaccharomyces pombe [Zhao 2014]; overexpression of Schizosaccharomyces pombe hsp3102 confers methylglyoxal and glyoxal resistance on either wild-type Schizosaccharomyces pombe cells or GLO1 deletion cells of Schizosaccharomyces pombe [Zhao 2014]
Cloning in Schizosaccharomyces pombe: expression of C-terminally GFP-tagged SpDJ-1, expression of wild-type and mutant SpDj-1 proteins in Escherichia coli strain BL21(DE3), detailed phylogenetic analysis of GLOIII, DJ-1 and HSP31 proteins, overview [Zhao 2014]; gene hsp3101 encoding a Hsp31 protein, DNA and amino acid sequence determination and analysis, sequence comparisons, phylogenetic analysis, recombinant overexpression of Schizosaccharomyces pombe hsp3101 in Schizosaccharomyces pombe wild-type cells or GLO1 deletion cells [Zhao 2014]; gene hsp3101, expression of C-terminally GFP-tagged HSP31 proteins, expression of HSP3101 protein in Escherichia coli strain BL21(DE3), detailed phylogenetic analysis of GLOIII, DJ-1 and HSP31 proteins, overview [Zhao 2014]; gene hsp3102 encoding a Hsp31 protein, sequence comparisons, DNA and amino acid sequence determination and analysis, phylogenetic analysis, recombinant overexpression of Schizosaccharomyces pombe hsp3101 in Schizosaccharomyces pombe wild-type cells or GLO1 deletion cells [Zhao 2014]; gene hsp3106 encoding DJ-1 protein, DNA and amino acid sequence determination and analysis, sequence comparisons, phylogenetic analysis [Zhao 2014]
Names used in Schizosaccharomyces pombe: DJ-1 [Zhao 2014]; GLO3 [Zhao 2014]; glutathione-independent glyoxalase III [Zhao 2014]; glyoxalase III [Zhao 2014, Kumar 2021]; GSH-independent glyoxalase III [Zhao 2014]; Hsp3101 [Zhao 2014]; Hsp3102 [Zhao 2014]; hsp3106 [Zhao 2014]; SpDJ-1 [Zhao 2014]; GLYIII1 [Kumar 2021]; GLYIII2 [Kumar 2021]; GLYIII3 [Kumar 2021]; GLYIII4 [Kumar 2021]; GLYIII5 [Kumar 2021]; GLYIII6 [Kumar 2021]

Protein in Arabidopsis thaliana: DJ1C (Q8VY09), DJ1A (Q9FPF0), DJ1F (Q9M1G8), DJ1B (Q9MAH3), DJ1E (Q9ZV19) [Kwon 2013]; DJ1F (Q9M1G8), DJ1A (Q9FPF0), DJ1B (Q9MAH3), DJ1C (Q8VY09), DJ1E (Q9ZV19), DJ1D (Q9M8R4) [Kumar 2021]
Natural substrates and products in Arabidopsis thaliana: 2-oxopropanal + H2O -> (R)-lactate [Kwon 2013, Kumar 2021]; glyoxal + H2O -> acetate [Kwon 2013]
Specific activity in Arabidopsis thaliana: the enzyme DJ-1C shows very low enzyme activity [Kwon 2013]; the enzyme DJ-1E shows very low activity with substrate glyoxal [Kwon 2013]; 0.0055 µmol/min/mg (substrate methylglyoxal, pH 6.8, 37°C) [Kwon 2013]; 0.0062 µmol/min/mg (substrate methylglyoxal, pH 6.8, 37°C) [Kwon 2013]; 0.013 µmol/min/mg (substrate methylglyoxal, pH 6.8, 37°C) [Kwon 2013]; 0.015 µmol/min/mg (substrate methylglyoxal, pH 6.8, 37°C) [Kwon 2013]; 0.25 µmol/min/mg (substrate glyoxal, pH 6.8, 37°C) [Kwon 2013]; 0.31 µmol/min/mg (substrate glyoxal, pH 6.8, 37°C) [Kwon 2013]
Function in Arabidopsis thaliana: evolution (the enzyme belongs to the DJ-1/PfpI superfamily. Unlike the homologues from other species, all the Arabidopsis thaliana genes have two tandem domains, which may have been created by gene duplication. The six AtDJ-1 proteins (a-f) are characterized) [Kwon 2013]; evolution (evolution of glyoxalase III enzymes across prokaryotes and eukaryotes, with special emphasis on plants. GLYIII proteins are characterized by the presence of DJ-1_PfpI domains thereby, belonging to the DJ-1_PfpI protein superfamily. The analysis delineates evolution of double DJ-1_PfpI domains in plant GLYIII. Based on sequence and structural characteristics, plant GLYIII enzymes can be categorized into three different clusters, which followed different evolutionary trajectories. Glyoxalase III proteins from monocots and dicots group separately in each cluster and the each of the two domains of these proteins also cluster differentially. Glyoxalase III proteins have undergone significant evolutionary changes in plants, which is likely to confer diversity and flexibility in their functions) [Kumar 2021]; physiological function (glyoxalase III proteins in different systems demonstrate diverse functional capacities and play a vital role in oxidative stress response) [Kumar 2021]
Localisation in Arabidopsis thaliana: cytoplasm [Kumar 2021]
Subunits in Arabidopsis thaliana: dimer (2 * 41400, about, sequence calculation) [Kwon 2013]; dimer (2 * 41900, about, sequence calculation) [Kwon 2013]; three-dimensional structure comparisons of DJ-1 proteins from Arabidopsis taliana, molecular modelling, overview. Secondary structure content estimated by circular dichroism [Kwon 2013]; trimer (3 * 41600, about, sequence calculation) [Kwon 2013]; trimer (3 * 42700, about, sequence calculation) [Kwon 2013]; trimer (3 * 43100, about, sequence calculation) [Kwon 2013]
Molecular weight in Arabidopsis thaliana: 41400 Da [Kwon 2013]; 41600 Da [Kwon 2013]; 41900 Da [Kwon 2013]; 42700 Da [Kwon 2013]; 43100 Da [Kwon 2013]; 80000 Da (gel filtration, recombinant enzyme) [Kwon 2013]; 84000 Da (gel filtration, recombinant enzyme) [Kwon 2013]; 126000 Da (gel filtration, recombinant enzyme) [Kwon 2013]; 132000 Da (gel filtration, recombinant enzyme) [Kwon 2013]
pH optimum in Arabidopsis thaliana: 6.8 (assay at) [Kwon 2013]
Temperature optimum in Arabidopsis thaliana: 37 °C (assay at) [Kwon 2013]
Cloning in Arabidopsis thaliana: gene DJ1A, DNA and amino acid sequence determination and analysis, sequence comparisons, recombinant expression of HIs-tagged enzyme in Escherichia coli strain BL21 (DE3) [Kwon 2013]; gene DJ1B, DNA and amino acid sequence determination and analysis, sequence comparisons, recombinant expression of HIs-tagged enzyme in Escherichia coli strain BL21 (DE3) [Kwon 2013]; gene DJ1C, DNA and amino acid sequence determination and analysis, sequence comparisons, recombinant expression of HIs-tagged enzyme in Escherichia coli strain BL21 (DE3) [Kwon 2013]; gene DJ1E, DNA and amino acid sequence determination and analysis, sequence comparisons, recombinant expression of HIs-tagged enzyme in Escherichia coli strain BL21 (DE3) [Kwon 2013]; gene DJ1F, DNA and amino acid sequence determination and analysis, sequence comparisons, recombinant expression of HIs-tagged enzyme in Escherichia coli strain BL21 (DE3) [Kwon 2013]
Purification in Arabidopsis thaliana: recombinant His-tagged enzyme from Escherichia coli strain BL21 (DE3) by nickel affinity chromatography [Kwon 2013]
Names used in Arabidopsis thaliana: DJ-1a [Kwon 2013]; DJ-1b [Kwon 2013]; DJ-1c [Kwon 2013]; DJ-1e [Kwon 2013]; DJ-1f [Kwon 2013]; protein DJ-1 homolog A (UniProt) [Kwon 2013]; protein DJ-1 homolog B (UniProt) [Kwon 2013]; protein DJ-1 homolog C (UniProt) [Kwon 2013]; protein DJ-1 homolog E (UniProt) [Kwon 2013]; protein DJ-1 homolog F (UniProt) [Kwon 2013]; GLYIII1 [Kumar 2021]; GLYIII2 [Kumar 2021]; GLYIII3 [Kumar 2021]; GLYIII4 [Kumar 2021]; GLYIII5 [Kumar 2021]; GLYIII6 [Kumar 2021]; glyoxalase III [Kumar 2021]

Protein in Saccharomyces cerevisiae: HSP31 (Q04432) (HSP31 (Q04432): gene ScHSP31) [Zhao 2014]; HSP31 (Q04432) [Natkanska 2017, Melvin 2017]; PF3D7_0627500 (C6KTB1) [Kumar 2021]
Natural substrates and products in Saccharomyces cerevisiae: (R)-lactate -> 2-oxopropanal + H2O (glyoxalase III (GLO3) converts methylglyoxal directly into D-lactate in a single step, independent of glutathione GSH) [Zhao 2014]; acetate -> 2-oxoethanal + H2O [Zhao 2014]; methylglyoxal + H2O -> (R)-lactate [Zhao 2014, Melvin 2017]; 2-oxopropanal + H2O -> (R)-lactate [Kumar 2021]
Substrates and products in Saccharomyces cerevisiae: (R)-lactate -> 2-oxopropanal + H2O [Zhao 2014]
Cofactors in Saccharomyces cerevisiae: the enzyme shows GSH-independent glyoxalase activity [Zhao 2014]
Activators (+) in Saccharomyces cerevisiae: bovine serum albumin [Zhao 2014]; the enzyme shows GSH-independent glyoxalase activity [Zhao 2014]
KM in Saccharomyces cerevisiae: 1.5 mM for methylglyoxal (recombinant ScHsp31, pH and temperature not specified in the publication) [Zhao 2014]
kcat in Saccharomyces cerevisiae: 1.25 s-1 for methylglyoxal (recombinant ScHsp31, pH and temperature not specified in the publication) [Zhao 2014]
kcat/KM in Saccharomyces cerevisiae: 0.85 mM-1 s-1 for methylglyoxal (recombinant ScHsp31, pH and temperature not specified in the publication) [Zhao 2014]
Function in Saccharomyces cerevisiae: evolution (detailed phylogenetic analysis of GLOIII, DJ-1 and HSP31 proteins in fungi, overview) [Zhao 2014]; evolution (fungal Hsp31 proteins are the major glyoxalases III GLO3 that may have some role in protecting cells from reactive carbonyl species toxicity in fungi. The GLO3 activity of Hsp31 proteins may have evolved independently from GLO3 activity of DJ-1 proteins. DJ-1 and Hsp31 proteins belong to different subfamilies of the DJ-1/Hsp31/PfpI superfamily, which encompasses a wide variety of functionally diverse proteins, detailed phylogenetic analysis of DJ-1 and Hsp31 proteins, distribution of Hsp31 proteins in fungi, overview) [Zhao 2014]; two Schizosaccharomyces pombe Hsp31 proteins (Hsp3101 and Hsp3102) and one Saccharomyces cerevisiae Hsp31 protein (ScHsp31) display significantly higher in vitro GLO3 activity than Schizosaccharomyces pombe DJ-1 (SpDJ-1) [Zhao 2014]; both DJ-1 and Hsp31 proteins possess the Glu-Cys-His catalytic triad, Glu16-Cys111-His130 in SpDJ-1 [Zhao 2014]; physiological function (glyoxalase III is responsible for the detoxification of reactive carbonyl species, e.g. methylglyoxal and glyoxal, via the GSH-independent pathway, overview) [Zhao 2014]; malfunction (the absence of the HSP31 gene sensitizes cells to oxidative, osmotic and thermal stresses, to potentially toxic products of glycolysis, such as methylglyoxal and acetic acid, and to the diauxic shift) [Natkanska 2017]; physiological function (the enzyme is important for survival in the stationary phase of growth and under oxidative stress. It eliminates various toxic products of glycolysis) [Natkanska 2017]; metabolism (overexpression of Hsp31 in tobacco imparts robust stress tolerance against diverse biotic stress inducers such as viruses, bacteria and fungi, in addition to tolerance against a range of abiotic stress inducers) [Melvin 2017]; evolution (evolution of glyoxalase III enzymes across prokaryotes and eukaryotes, with special emphasis on plants. GLYIII proteins are characterized by the presence of DJ-1_PfpI domains thereby, belonging to the DJ-1_PfpI protein superfamily. The analysis delineates evolution of double DJ-1_PfpI domains in plant GLYIII. Based on sequence and structural characteristics, plant GLYIII enzymes can be categorized into three different clusters, which followed different evolutionary trajectories. Glyoxalase III proteins from monocots and dicots group separately in each cluster and the each of the two domains of these proteins also cluster differentially. Glyoxalase III proteins have undergone significant evolutionary changes in plants, which is likely to confer diversity and flexibility in their functions) [Kumar 2021]
Function in Saccharomyces cerevisiae: physiological function (glyoxalase III proteins in different systems demonstrate diverse functional capacities and play a vital role in oxidative stress response) [Kumar 2021]
Expression in Saccharomyces cerevisiae: up-regulated (strong induction of this gene is caused by high concentrations of ethanol and other products of glycolysis. HSP31 gene expression is controlled by multiple transcription factors, including Yap1p, Cad1p, Msn2p, Msn4p, Haa1p and Hsf1p. These transcription factors mediate the HSP31 promoter responses to oxidative, osmotic and thermal stresses, to potentially toxic products of glycolysis, such as methylglyoxal and acetic acid, and to the diauxic shift) [Natkanska 2017]
Localisation in Saccharomyces cerevisiae: cytoplasm [Kumar 2021]
Variants in Saccharomyces cerevisiae: overexpression of Saccharomyces cerevisiae ScHSP31 confers methylglyoxal and glyoxal resistance on either wild-type Schizosaccharomyces pombe cells or GLO1 deletion cells of Schizosaccharomyces pombe [Zhao 2014]
Cloning in Saccharomyces cerevisiae: gene ScHSP31 encoding Hsp31 protein, sequence comparisons, DNA and amino acid sequence determination and analysis, phylogenetic analysis, recombinant overexpression of Schizosaccharomyces pombe hsp3101 in Schizosaccharomyces pombe wild-type cells or GLO1 deletion cells [Zhao 2014]; gene ScHSP31, expression in Escherichia coli strain BL21(DE3), detailed phylogenetic analysis of GLOIII, DJ-1 and HSP31 proteins, overview. Overexpression of ScHSP31 can confer methylglyoxal and glyoxal resistance on either wild-type Schizosaccharomyces pombe cells or GLO1-deletion of Schizosaccharomyces pombe [Zhao 2014]; expression in Nicotiana tabacum cv. Wisconsin. Overexpression of Hsp31 in tobacco imparts robust stress tolerance against diverse biotic stress inducers such as viruses, bacteria and fungi, in addition to tolerance against a range of abiotic stress inducers. During stress, Hsp31 is targeted to mitochondria and induces expression of key stress-related genes [Melvin 2017]
Application in Saccharomyces cerevisiae: agriculture (Hsp31 is a tool to engineer plants against both biotic and abiotic stresses) [Melvin 2017]
Names used in Saccharomyces cerevisiae: GLO3 [Zhao 2014]; glutathione-independent glyoxalase III [Zhao 2014]; glyoxalase III [Zhao 2014, Kumar 2021]; GSH-independent glyoxalase III [Zhao 2014]; Hsp31 [Zhao 2014, Natkanska 2017, Melvin 2017]; glutathione-independent glyoxalase [Natkanska 2017]; Hsp31p glyoxalase III [Natkanska 2017]; heat shock protein 31 [Melvin 2017]; GLYIII1 [Kumar 2021]

References:
[Benov 2004] Benov, L.; Sequeira, F.; Beema, A.F. Role of rpoS in the regulation of glyoxalase III in Escherichia coli (2004), Acta Biochim. Pol., 51, 857-860.
[Misra 1995] Misra, K.; Banerjee, A.B.; Ray, S.; Ray, M. Glyoxalase III from Escherichia coli: a single novel enzyme for the conversion of methylglyoxal into D-lactate without reduced glutathione (1995), Biochem. J., 305, 999-1003.
[Okado-Matsumoto 2000] Okado-Matsumoto, A.; Fridovich, I. The role of alpha,beta-dicarbonyl compounds in the toxicity of short chain sugars (2000), J. Biol. Chem., 275, 34853-34857.
[MacLean 1998] MacLean, M.J.; Ness, L.S.; Ferguson, G.P.; Booth, I.R. The role of glyoxalase I in the detoxification of methylglyoxal and in the activation of the KefB K+ efflux system in Escherichia coli (1998), Mol. Microbiol., 27, 563-571.
[Subedi 2011] Subedi, K.P.; Choi, D.; Kim, I.; Min, B.; Park, C. Hsp31 of Escherichia coli K-12 is glyoxalase III (2011), Mol. Microbiol., 81, 926-936.
[Zhao 2014] Zhao, Q.; Su, Y.; Wang, Z.; Chen, C.; Wu, T.; Huang, Y. Identification of glutathione (GSH)-independent glyoxalase III from Schizosaccharomyces pombe (2014), BMC Evol. Biol., 14, 86.
[Abdallah 2016] Abdallah, J.; Mihoub, M.; Gautier, V.; Richarme, G. The DJ-1 superfamily members YhbO and YajL from Escherichia coli repair proteins from glycation by methylglyoxal and glyoxal (2016), Biochem. Biophys. Res. Commun., 470, 282-286.
[Kwon 2013] Kwon, K.; Choi, D.; Hyun, J.K.; Jung, H.S.; Baek, K.; Park, C. Novel glyoxalases from Arabidopsis thaliana (2013), FEBS J., 280, 3328-3339.
[Natkanska 2017] Natkanska, U.; Skoneczna, A.; Sienko, M.; Skoneczny, M. The budding yeast orthologue of Parkinsons disease-associated DJ-1 is a multi-stress response protein protecting cells against toxic glycolytic products (2017), Biochim. Biophys. Acta, 1864, 39-50 .
[Melvin 2017] Melvin, P.; Bankapalli, K.; DSilva, P.; Shivaprasad, P.V. Methylglyoxal detoxification by a DJ-1 family protein provides dual abiotic and biotic stress tolerance in transgenic plants (2017), Plant Mol. Biol., 94, 381-397 .
[Kumar 2021] Kumar, B.; Kaur, C.; Pareek, A.; Sopory, S.K.; Singla-Pareek, S.L. Tracing the evolution of plant glyoxalase III enzymes for structural and functional divergence (2021), Antioxidants (Basel), 10, 648.